# Grancalcin-sorcin complex

Organism: Homo sapiens

## Subunits
Grancalcin (GCA, UniProt P28676). Calcium-binding protein that may play a role in the adhesion of neutrophils to fibronectin. May play a role in the formation of focal adhesions
Sorcin (SRI, UniProt P30626). Calcium-binding protein that modulates excitation- contraction coupling in the heart. Contributes to calcium homeostasis in the heart sarcoplasmic reticulum. Modulates the activity of RYR2 calcium channels